LtbR regulon
Corynebacterium urealyticum DSM 7109, RegPrecise 3

Biological process: Tryptophan biosynthesis; Leucine biosynthesis
Regulator family: IclR
Regulator locus tag: cur_0773
Regulog: LtbR - Corynebacteriaceae
Regulator type: Transcription factor
Regulation mode: repressor
Size: 5 genes in 4 operons
Method: comparative genomics reconstruction; positions are relative to the first gene's start codon

Regulated operons:
- leuC-leuD. Sites: TATCCCATGATTTGATACT at -99 (score 4); CATTCCATCAAGTGGAACT at -77 (score 4.8). Genes: leuC (cur_0774): 3-isopropylmalate dehydratase large, subunit (EC 4.2.1.33); leuD (cur_0775): 3-isopropylmalate dehydratase, small subunit (EC 4.2.1.33).
- ilvC. Site: CATCTCAAAGAGTGAAATT at -93 (score 5). Genes: ilvC (cur_0755): Ketol-acid reductoisomerase (EC 1.1.1.86).
- ltbR. Sites: AGTTCCACTTGATGGAATG at -33 (score 4.8); AGTATCAAATCATGGGATA at -11 (score 4). Genes: ltbR (cur_0773): Leucine and tryptophan biosynthesis transcriptional regulator LtbR, IclR family.
- leuB. Site: GGGTTCATTCTATGAAACT at -11 (score 4.4). Genes: leuB (cur_0764): 3-isopropylmalate dehydrogenase (EC 1.1.1.85).
